Organism: Salmonella heidelberg (strain SL476)

Member: o-succinylbenzoate synthase, gene menC (SeHA_C2546), UniProt B4TBH3, EC 4.2.1.113
  (1R,6R)-6-hydroxy-2-succinyl-cyclohexa-2,4-diene-1-carboxylate = 2-succinylbenzoate + H2O [RHEA:10196]
  Cofactors: a divalent metal cation
  Evidence for the pathway: by sequence model
Member: 2-succinyl-5-enolpyruvyl-6-hydroxy-3-cyclohexene-1-carboxylate synthase, gene menD (SeHA_C2549), UniProt B4TBH6, EC 2.2.1.9
  isochorismate + 2-oxoglutarate + H(+) = 5-enolpyruvoyl-6-hydroxy-2-succinyl-cyclohex-3-ene-1-carboxylate + CO2 [RHEA:25593]
  Cofactors: Mg(2+), Mn(2+), thiamine diphosphate
  Evidence for the pathway: by sequence model
Member: 2-succinyl-6-hydroxy-2,4-cyclohexadiene-1-carboxylate synthase, gene menH (SeHA_C2548), UniProt B4TBH5, EC 4.2.99.20
  5-enolpyruvoyl-6-hydroxy-2-succinyl-cyclohex-3-ene-1-carboxylate = (1R,6R)-6-hydroxy-2-succinyl-cyclohexa-2,4-diene-1-carboxylate + pyruvate [RHEA:25597]
  Evidence for the pathway: by sequence model

Sub-pathway: menaquinol from 1,4-dihydroxy-2-naphthoate
Step 2 of 2: Ubiquinone/menaquinone biosynthesis C-methyltransferase UbiE, gene ubiE (SeHA_C4297), UniProt B4TBR3, EC 2.1.1.163, 2.1.1.201
  a 2-demethylmenaquinol + S-adenosyl-L-methionine = a menaquinol + S-adenosyl-L-homocysteine + H(+) [RHEA:42640]
  a 2-methoxy-6-(all-trans-polyprenyl)benzene-1,4-diol + S-adenosyl-L-methionine = a 5-methoxy-2-methyl-3-(all-trans-polyprenyl)benzene-1,4-diol + S-adenosyl-L-homocysteine + H(+) [RHEA:28286]
  Function: Methyltransferase required for the conversion of demethylmenaquinol (DMKH2) to menaquinol (MKH2) and the conversion of 2-polyprenyl-6-methoxy-1,4-benzoquinol (DDMQH2) to 2-polyprenyl-3-methyl-6-methoxy-1,4-benzoquinol (DMQH2).
  Evidence for the pathway: by sequence model

Pathway: menaquinone biosynthesis (quinol/quinone metabolism) in Salmonella heidelberg (strain SL476).
